# Ornithine decarboxylase antizyme 3 (gene OAZ3, UniProt Q9UMX2, HMDBP10711, locus 1q21.3); also called AZ3, ODC-Az 3

Organism: Homo sapiens
Type: enzyme
Location: Nucleus; Cytoplasm
General function: Involved in enzyme inhibitor activity
Specific function: Binds to, and destabilizes, ornithine decarboxylase. Does not accelerate ornithine decarboxylase degeneration. OAZ3 probably plays a key role in spermatogenesis by regulating the intracellular concentration of polyamines in haploid germ cells
Domains: ODC_AZ (PF02100)

## Associated metabolites
Ornithine (PMID 17139284, 17016423)

## Gene Ontology
Function: enzyme regulator activity; enzyme inhibitor activity; ornithine decarboxylase inhibitor activity

## References
PMID 10781085